2-deoxy-D-ribofuranose 5-phosphate(2-)
Type: small molecule
Organism: Homo sapiens
Identifier: CHEBI:62877

Targets:
- 2-deoxy-D-ribofuranose 5-phosphate(2-) (small molecule) up-regulates the quantity of D-glyceraldehyde 3-phosphate(2-) (small molecule) as its precursor. PMID 25229427
- 2-deoxy-D-ribofuranose 5-phosphate(2-) (small molecule) up-regulates the quantity of acetaldehyde (small molecule) as its precursor. PMID 25229427